A compound

Properties:
  Formula: C15H24N2O
  Exact mass: 248.1889
  Mol weight: 248.36

Name of this compound: Isomatrine
KEGG compound C17442

Cross-references:
  PubChem: 96023792
  KNApSAcK: C00022314 C00023314
  NIKKAJI: J16.051B
